HOXC5 (homeobox C5)
Homo sapiens, CollecTRI

Content: signed transcription factor to target gene interactions collected from curated and text-mined resources

Targets with no sign in the literature, counted as activated by default (1):
- TTF1 (transcription termination factor 1): ExTRI; PMID 7913891
